dsrA
Escherichia coli K-12 MG1655, RegulonDB 14.5

Location: 2025223-2025313, reverse strand
Promoter sequences: the transcription start is the capital letter

Genes in order:
1. dsrA (b1954): small regulatory RNA DsrA

Transcription units:
- dsrA, from promoter dsrAp (sigma70), start 0 from dsrA, sequence ttaatcattcatatggcgaatattttcttgtcagcgaaaaaaattgcggataaggtgatgAacacatcagatttcctggtg; activated by DksA-ppGpp; repressed by LeuO. Weak evidence.
